Pathway figure: Functional Prediction of the Key Genes Involved in HBV Associated HCC
Paper: Identification of key genes in hepatitis B associated hepatocellular carcinoma based on WGCNA. Chang Liu, et al. Infect Agent Cancer. 2021;16:18. PMC7962393, F7
Automatic matches of the figure's words to Homo sapiens gene names (unchecked): ASPM, SMC4, CDCA3, TOP2A, MKI67, TRADD, ZWINT, NDC80, DEPDC1, CDK1, CDK2, NEK2, NUSAP1, TBP, AURKA, HMMR, CENPF, KIF23, CCNA2, CCNB1, PRC1, CENPE, CCNF, KIF11, KIF20A, KIF4A, GINS1, CDC25C, CDK6, SKP2, RAD21, STAG1, SMC3, BUB1, SFN, ATM, PCNA, PRKDC, CCNH, MYC, ABL1, SMAD2, SMAD4, TGFB1, HDAC1, RB1, SKP1, ORC2, MCM2, MCM3, CDC7, DBF4

Caption: Functional Prediction of the Key Genes Involved in HBV Associated HCC. a Protein-Protein-Interaction (PPI) Network of the Key Genes Involved in HBV Associated HCC. GeneMANIA was applied to predict the function of key genes and construct the PPI network. The red rounds indicated key genes (query genes), and the khaki rounds indicated result genes. The different color lines between the rounds indicated distinct relationships between corresponding genes/proteins, such as co-expression, co-localization, physical interactions, predicted relations, shared protein domains, genetic interactions and pathway. b Visualization of the CELL CYCLE (hsa04110) KEGG pathway. The genes in the PPI network are highlighted in red. The different relations between proteins in the pathway are indicated in distinct types of lines. c The VIRAL CARCINOGENESIS pathways (hsa05203) related to the genes in PPI network. The genes in the PPI network are also highlighted in red
